Text mining of the figure suggests these Homo sapiens genes: MTOR, FAS, PTEN, BCL2, MYC, BCR, CD79A, CD79B, MYD88, BTK, IRAK1, IRAK4, CARD11

Caption: Common key signaling pathways in extranodal lymphoma
Paper: Extranodal lymphoma: pathogenesis, diagnosis and treatment. Hua Yang, et al. Mol Biomed. 2023 Dec;4(15):29. PMC10505605, F1
Pathway figure: Extranodal lymphoma: pathogenesis, diagnosis and treatment
